TtrR regulon
Photobacterium profundum SS9, RegPrecise 3

Biological process: Tetrathionate reduction
Effector: Tetrathionate
Regulator family: LuxR
Regulator locus tag: PBPRB0008
Regulog: TtrR - Vibrionales
Regulator type: Transcription factor
Size: 3 genes in 2 operons
Method: comparative genomics reconstruction; positions are relative to the first gene's start codon

Regulated operons:
Operon ttrC
  Site: GGGTATGTGGAAAACCACAATAGG at -106 (score 6)
  ttrC (PBPRB0006): Tetrathionate reductase subunit B
Operon ttrS-ttrR
  Site: CCTATTGTGGTTTTCCACATACCC at -175 (score 6)
  ttrS (PBPRB0007): Tetrathionate reduction sensor protein TtrS
  ttrR (PBPRB0008): Tetrathionate reduction response regulator protein TtrR, LuxR family
